Ribosomal-protein-alanine acetyltransferase_ (rimJ, PA1928); also called Acetylating enzyme for N-terminal of ribosomal protein S5

Organism: Pseudomonas aeruginosa PAO1
Location: Cytoplasm
General function: Involved in N-acetyltransferase activity
Specific function: This enzyme acetylates the N-terminal alanine of ribosomal protein S5. Plays also a role in the temperature regulation of pap pilin transcription

Gene Ontology:
Function: acetyltransferase activity; acyltransferase activity; catalytic activity; N-acetyltransferase activity; transferase activity; transferase activity, transferring acyl groups; transferase activity, transferring acyl groups other than amino-acyl groups
Process: metabolic process